SETD5
Organism: Homo sapiens
Identifier: Q9C0A6
Protein name: Histone-lysine N-methyltransferase SETD5

Regulation collected from pathway and interaction resources:
- AR (Androgen receptor) regulates transcription of SETD5 [HTRIdb; PMID 20610535]
- Binding partners, no direction known: CCDC85B [HPRD, SPIKE; PMID 16189514]; DPPA2 [HPRD, SPIKE; PMID 16189514]; TRAF2 [HPRD, SPIKE; PMID 16189514, 17145710]

Intercellular roles and location: intracellular